Glycodeoxycholic Acid
Salmo salar, Comparative Toxicogenomics Database, MeSH D006002

Effects on cell and tissue processes:
- [Dichlorodiphenyl Dichloroethylene affects lipid metabolic process] which results in increased abundance of Glycodeoxycholic Acid, in Hepatocytes, Cells, Cultured (PMID 29148584)
